Pathway figure: FLCN pathway
Paper: Familial Renal Cancer: Molecular Genetics and Surgical Management. Glen W. Barrisford, et al. Int J Surg Oncol. 2011;2011:658767. PMC3263689, Figure 5
Automatic matches of the figure's words to Homo sapiens gene names (unchecked): FLCN, PTEN, TSC2, BAD, FNIP2, FNIP1

Caption: FLCN pathway. (a) FLCN is the gene associated with BHD. Normal FCLN protein complexes with FNIP1, FNIP2, and AMPK. This complex is phosphorylated by a rapamycin-sensitive kinase (mTORC1). (b) When FLCN is altered, it fails to complex and allows activation of AKT, mTORC1, and mTORC2. (From Hasumi et al. [], with permission.)
